RHEA:40415: pristanoyl-CoA + H2O = 2,6,10,14-tetramethylpentadecanoate + CoA + H(+)

Participants:
- pristanoyl-CoA [pristanoyl-CoA(4−)]: CHEBI:77250; formula C40H68N7O17P3S, charge -4; SMILES CC(C)CCCC(C)CCCC(C)CCCC(C)C(=O)SCCNC(=O)CCNC(=O)[C@H](O)C(C)(C)COP(=O)([O-])OP(=O)([O-])OC[C@H]1O[C@@H](n2cnc3c(N)ncnc32)[C@H](O)[C@@H]1OP(=O)([O-])[O-]
- H2O [water]: CHEBI:15377; formula H2O, charge 0; SMILES O
- 2,6,10,14-tetramethylpentadecanoate [pristanate]: CHEBI:77268; formula C19H37O2, charge -1; SMILES CC(C)CCCC(C)CCCC(C)CCCC(C)C(=O)[O-]
- CoA [coenzyme A(4−)]: CHEBI:57287; formula C21H32N7O16P3S, charge -4; SMILES CC(C)(COP(=O)([O-])OP(=O)([O-])OC[C@H]1O[C@@H](n2cnc3c(N)ncnc32)[C@H](O)[C@@H]1OP(=O)([O-])[O-])[C@@H](O)C(=O)NCCC(=O)NCCS
- H(+) [hydron]: CHEBI:15378; formula H, charge 1; SMILES [H+]
Reaction SMILES (left to right): CC(C)CCCC(C)CCCC(C)CCCC(C)C(=O)SCCNC(=O)CCNC(=O)[C@H](O)C(C)(C)COP(=O)([O-])OP(=O)([O-])OC[C@H]1O[C@@H](N2C=NC3=C2N=CN=C3N)[C@H](O)[C@@H]1OP(=O)([O-])[O-].[H]O[H]>>CC(C)CCCC(C)CCCC(C)CCCC(C)C(=O)[O-].CC(C)(COP(=O)([O-])OP(=O)([O-])OC[C@H]1O[C@@H](N2C=NC3=C2N=CN=C3N)[C@H](O)[C@@H]1OP(=O)([O-])[O-])[C@@H](O)C(=O)NCCC(=O)NCCS.[H+]
Status: approved, chemically balanced.
Gene Ontology function: GO:0052816 long-chain fatty acyl-CoA hydrolase activity
Specific form of: a long-chain fatty acyl-CoA + H2O = a long-chain fatty acid + CoA + H(+) (RHEA:67680)

Enzymes curated in Swiss-Prot (5 proteins, 3 organisms):
- Mus musculus (Mouse): Abcd3, ATP-binding cassette sub-family D member 3 (P55096; physiological direction left-to-right; by similarity); Acot6, Acyl-coenzyme A thioesterase 6 (Q32Q92; physiological direction left-to-right; experimental; PMID:17613526)
- Homo sapiens (Human): ABCD3, ATP-binding cassette sub-family D member 3 (P28288; physiological direction left-to-right; curator inference; PMID:24333844, PMID:29397936); ACOT6, Acyl-coenzyme A thioesterase 6 (Q3I5F7; physiological direction left-to-right; by similarity)
- Rattus norvegicus (Rat): Abcd3, ATP-binding cassette sub-family D member 3 (P16970; physiological direction left-to-right; by similarity)

Literature: PMID:17613526
